Organism: Nostoc sp. (strain PCC 7120 / SAG 25.82 / UTEX 2576)

Sub-pathway: heme O from protoheme
Step 1 of 1: Protoheme IX farnesyltransferase, gene ctaB (all0948), UniProt Q8YYA3, EC 2.5.1.141
  heme b + (2E,6E)-farnesyl diphosphate + H2O = Fe(II)-heme o + diphosphate [RHEA:28070]
  Location: Cell inner membrane; Multi-pass membrane protein
  Evidence for the pathway: by sequence model

Pathway: heme O biosynthesis (porphyrin-containing compound metabolism) in Nostoc sp. (strain PCC 7120 / SAG 25.82 / UTEX 2576).
